Curated chemical-gene interactions, Comparative Toxicogenomics Database
Organism: Mus musculus

Effects on cell and tissue processes:
- the compound results in increased negative regulation of cell population proliferation, in Melanocytes, Cell Line, Tumor (PMID 9164984)

Compound: tocotrienol, alpha (MeSH C082032)
